Automatic matches of the figure's words to Homo sapiens gene names (unchecked): RHOG, RAC1, RAC2, RAC3, RHOD

Caption: Statins inhibit the conversion of 3-hydroxy-3-methylglutaryl coenzyme A (HMG-CoA) to l-mevalonate, the rate-limiting step of the cholesterol synthesis pathway. Adapted from [].
Paper: Molecular Mechanisms Underlying the Effects of Statins in the Central Nervous System. Amelia J. McFarland, et al. Int J Mol Sci. 2014 Nov;15(11):20607-20637. PMC4264186, F1
Pathway figure: Statins inhibit the conversion of 3-hydroxy-3-methylglutaryl coenzyme A (HMG-CoA) to l-mevalonate, the rate-limiting step of the cholesterol synthesis pathway
